Molybdopterin biosynthesis in Geobacter metallireducens (strain ATCC 53774 / DSM 7210 / GS-15)

Class: Cofactor biosynthesis

Member: Cyclic pyranopterin monophosphate synthase, gene moaC (Gmet_1037), UniProt Q39WU7, EC 4.6.1.17
  (8S)-3',8-cyclo-7,8-dihydroguanosine 5'-triphosphate = cyclic pyranopterin phosphate + diphosphate [RHEA:49580]
  Function: Catalyzes the conversion of (8S)-3',8-cyclo-7,8-dihydroguanosine 5'-triphosphate to cyclic pyranopterin monophosphate (cPMP).
  Evidence for the pathway: by sequence model
